The speculated model of miRNA–targets regulatory network of soybean CMS during flower bud development
Exploration of miRNA-mediated fertility regulation network of cytoplasmic male sterility during flower bud development in soybean. Xianlong Ding, et al. 3 Biotech. 2019 Jan;9(1):22. PMC6314941, F7

The speculated model of miRNA–targets regulatory network of soybean CMS during flower bud development. The up-regulated miRNAs and down-regulated mRNAs are in red and green, respectively. Solid lines indicate a pathway supported by experimental evidence in this study. Dotted lines show a speculated pathway supported by reports from literature. Pictures in left were morphology of anthers during flowering day in NJCMS1A and NJCMS1C, which exhibited anther indehiscence and dehiscence, respectively. Pictures in right were I2–KI staining of pollen during flowering day in NJCMS1A and NJCMS1C, whose pollen were sterile and fertile, respectively

Candidate Homo sapiens genes, from OCR of the figure and alias matching: CACFD1, CD2AP
